EC 4.2.1.100: cyclohexa-1,5-dienecarbonyl-CoA hydratase (BRENDA)
Reaction: 6-hydroxycyclohex-1-ene-1-carbonyl-CoA = cyclohexa-1,5-diene-1-carbonyl-CoA + H2O
Class: Lyases > Carbon-oxygen lyases > Hydro-lyases
Synonyms: cyclohexa-1,5-diene-1-carbonyl-CoA hydratase, Cyclohexa-1,5-diene-1-carboxyl-CoA hydratase, DCH, dienoyl-CoA hydratase, EC 4.2.1.102, Ferp_1031
BRENDA pathways: benzoyl-CoA degradation
KEGG pathways: Benzoate degradation; Microbial metabolism in diverse environments
MetaCyc pathways: benzoyl-CoA degradation II (anaerobic); benzoyl-CoA degradation III (anaerobic); crotonate fermentation (to acetate and cyclohexane carboxylate)

Harwood, C.S.; Gibson, J. Shedding light on anaerobic benzene ring degradation: a process unique to prokaryotes? (1997), J. Bacteriol., 179, 301-309.
Organisms: Aromatoleum evansii, Thauera aromatica
Protein: formerly known as Pseudomonas sp. strains K 172 and KB 740 [Aromatoleum evansii]

Koch, J.; Eisenreich, W.; Bacher, A.; Fuchs, G. Products of enzymatic reduction of benzoyl-CoA, a key reaction in anaerobic aromatic metabolism (1993), Eur. J. Biochem., 211, 649-661.
Organisms: Aromatoleum evansii
Natural substrates and products: cyclohexa-1,5-diene-1-carbonyl-CoA + H2O -> 6-hydroxycyclohex-1-enecarbonyl-CoA
Substrates and products: cyclohexa-1,5-diene-1-carbonyl-CoA + H2O -> 6-hydroxycyclohex-1-ene-1-carbonyl-CoA

Boll, M.; Laempe, D.; Eisenreich, W.; Bachers, A.; Mittelberger, T.; Heinze, J.; Fuchs, G. Nonaromatic products from anoxic conversion of benzoyl-CoA with benzoyl-CoA reductase and cyclohexa-1,5-diene-1-carbonyl-CoA hydratase (2000), J. Biol. Chem., 275, 21889-21895.
Organisms: Thauera aromatica
Substrates and products: cyclohex-1-ene-1-carbonyl-CoA + H2O -> 2-hydroxycyclohexane-1-carbonyl-CoA; cyclohexa-2,5-diene-1-carbonyl-CoA + H2O -> 6-hydroxycyclohex-2-ene-1-carbonyl-CoA (only when dithionite is used as an artificial electron donor)
Specific activity: 110 µmol/min/mg (reversible reaction with 6-hydroxycyclohex-1-ene-1-carboxyl-CoA as substrat)

Lampe, D.; Eisenreich, W.; Bacher, A.; Fuchs, G. Cyclohexa-1,5-diene-1-carboxyl-CoA hydratase, an enzyme involved in anaerobic metabolism of benzoyl-CoA in the denitrifying bacterium Thauera aromatica (1998), Eur. J. Biochem., 255, 618-627.
Organisms: Thauera aromatica
Protein: denitrifying bacterium, inducible enzyme
Natural substrates and products: cyclohexa-1,5-diene-1-carbonyl-CoA + H2O -> 6-hydroxycyclohex-1-enecarbonyl-CoA
Substrates and products: cyclohexa-1,5-diene-1-carbonyl-CoA + H2O <=> 6-hydroxycyclohex-1-ene-1-carbonyl-CoA
KM: 60 mM for cyclohexa-1,5-diene-1-carbonyl-CoA
kcat: 51 s-1 for cyclohexa-1,5-diene-1-carbonyl-CoA
Subunits: dimer (alpha2, 2 * 28000, SDS-PAGE)
Molecular weight: 28000 Da (alpha2, 2 * 28000, SDS-PAGE); 55000 Da (gel filtration)
pH optimum: 7.4-7.6
Purification: DEAE-Sepharose, hydroxyapatite, Mono-Q, Blue-Sepharose

Peters, F.; Shinoda, Y.; McInerney, M.J.; Boll, M. Cyclohexa-1,5-diene-1-carbonyl-coenzyme A (CoA) hydratases of Geobacter metallireducens and Syntrophus aciditrophicus: Evidence for a common benzoyl-CoA degradation pathway in facultative and strict anaerobes (2007), J. Bacteriol., 189, 1055-1060.
Organisms: Desulfococcus multivorans, Geobacter metallireducens, Syntrophus aciditrophicus
Protein: strain DSMZ 2059, grown with benzoate as substrate [Desulfococcus multivorans]; strain DSMZ 7210, grown with benzoate as substrate [Geobacter metallireducens]; grown with benzoate as substrate [Syntrophus aciditrophicus]
Natural substrates and products: cyclohexa-1,5-diene-1-carbonyl-CoA + H2O <=> 6-hydroxycyclohex-1-enecarbonyl-CoA (involved in the benzoyl-CoA pathway) [Syntrophus aciditrophicus, Desulfococcus multivorans, Geobacter metallireducens]
Substrates and products: cyclohexa-1,5-diene-1-carbonyl-CoA + H2O <=> 6-hydroxycyclohex-1-enecarbonyl-CoA [Syntrophus aciditrophicus, Desulfococcus multivorans, Geobacter metallireducens]
KM: 0.03 mM for cyclohexa-1,5-diene-1-carbonyl-CoA (pH 7.5, 30°C) [Syntrophus aciditrophicus]; 0.05 mM for 6-hydroxycyclohex-1-enecarbonyl-CoA [Geobacter metallireducens]; 0.085 mM for cyclohexa-1,5-diene-1-carbonyl-CoA (pH 7.5, 30°C) [Geobacter metallireducens]
kcat: 175 s-1 for cyclohexa-1,5-diene-1-carbonyl-CoA (pH 7.5, 30°C) [Syntrophus aciditrophicus]; 280 s-1 for cyclohexa-1,5-diene-1-carbonyl-CoA (pH 7.5, 30°C) [Geobacter metallireducens]
Specific activity: 1.8 µmol/min/mg (cell extract, pH 7.5, 30°C) [Syntrophus aciditrophicus]; 2 µmol/min/mg (cell extract, pH 7.5, 30°C) [Desulfococcus multivorans]; 2.5 µmol/min/mg (cell extract, pH 7.5, 30°C) [Geobacter metallireducens]; 350 µmol/min/mg (purified enzyme, hydration reaction, pH 7.5, 30°C) [Syntrophus aciditrophicus]; 550 µmol/min/mg (purified enzyme, hydration reaction, pH 7.5, 30°C) [Geobacter metallireducens]; 730 µmol/min/mg (purified enzyme, dehydration reaction, pH 7.5, 30°C) [Geobacter metallireducens]
Subunits: dimer (2 * 30000, SDS-PAGE of purified His-tag labeled protein, 2 * 30400, calculated mass of the His-tag labeled protein, native mass by Ferguson blot analysis) [Geobacter metallireducens]; tetramer (4 * 30000, SDS-PAGE of purified His-tag labeled protein, 4 * 29900, calculated mass of the His-tag labeled protein, native mass by gel filtration) [Syntrophus aciditrophicus]; trimer (3 * 30000, SDS-PAGE of purified His-tag labeled protein, 3 * 30400, calculated mass of the His-tag labeled protein, native mass by gel filtration) [Geobacter metallireducens]
Molecular weight: 29900 Da (4 * 30000, SDS-PAGE of purified His-tag labeled protein, 4 * 29900, calculated mass of the His-tag labeled protein, native mass by gel filtration) [Syntrophus aciditrophicus]; 30000 Da (2 * 30000, SDS-PAGE of purified His-tag labeled protein, 2 * 30400, calculated mass of the His-tag labeled protein, native mass by Ferguson blot analysis) [Geobacter metallireducens]; 30000 Da (3 * 30000, SDS-PAGE of purified His-tag labeled protein, 3 * 30400, calculated mass of the His-tag labeled protein, native mass by gel filtration) [Geobacter metallireducens]; 30000 Da (4 * 30000, SDS-PAGE of purified His-tag labeled protein, 4 * 29900, calculated mass of the His-tag labeled protein, native mass by gel filtration) [Syntrophus aciditrophicus]; 30400 Da (2 * 30000, SDS-PAGE of purified His-tag labeled protein, 2 * 30400, calculated mass of the His-tag labeled protein, native mass by Ferguson blot analysis) [Geobacter metallireducens]; 30400 Da (3 * 30000, SDS-PAGE of purified His-tag labeled protein, 3 * 30400, calculated mass of the His-tag labeled protein, native mass by gel filtration) [Geobacter metallireducens]; 70000 Da (Ferguson blot analysis) [Geobacter metallireducens]; 92000 Da (gel filtration) [Geobacter metallireducens]; 115000 Da (gel filtration) [Syntrophus aciditrophicus]
Cloning: expressed as His-tag fusion protein in Escherichia coli BL21(DE3)pLysS cells [Syntrophus aciditrophicus, Geobacter metallireducens]
Purification: recombinant protein using His-tag [Syntrophus aciditrophicus, Geobacter metallireducens]
Names used: dienoyl-CoA hydratase [Syntrophus aciditrophicus, Desulfococcus multivorans, Geobacter metallireducens]

Thiele, B.; Rieder, O.; Golding, B.T.; Mueller, M.; Boll, M. Mechanism of enzymatic Birch reduction: stereochemical course and exchange reactions of benzoyl-CoA reductase (2008), J. Am. Chem. Soc., 130, 14050-14051.
Organisms: Thauera aromatica
Substrates and products: cyclohexa-1,5-dienecarbonyl-CoA + H2O -> 6-hydroxycyclohex-1-ene-1-carbonyl-CoA (trans-1,4 water addition, stereochemistry of 6-hydroxycyclohex-1-ene-1-carboxyl-CoA by NMR analysis)
Names used: DCH; dienoyl-CoA hydratase

Schmid, G.; Rene, S.B.; Boll, M. Enzymes of the benzoyl-coenzyme A degradation pathway in the hyperthermophilic archaeon Ferroglobus placidus (2015), Environ. Microbiol., 17, 3289-3300.
Organisms: Ferroglobus placidus, Ferroglobus placidus DSM 10642
Protein: Ferp_1031 (D3RXI0) [Ferroglobus placidus, Ferroglobus placidus DSM 10642]
Natural substrates and products: cyclohexa-1,5-diene-1-carbonyl-CoA + H2O -> 6-hydroxycyclohex-1-ene-1-carbonyl-CoA (the enzyme is involved in benzoyl-coenzyme A degradation) [Ferroglobus placidus, Ferroglobus placidus DSM 10642]
Substrates and products: cyclohexa-1,5-diene-1-carbonyl-CoA + H2O -> 6-hydroxycyclohex-1-ene-1-carbonyl-CoA [Ferroglobus placidus, Ferroglobus placidus DSM 10642]
Specific activity: 31.7 µmol/min/mg (85°C, pH 7.0, highly enriched enzyme) [Ferroglobus placidus]
Function: metabolism (the enzyme is involved in benzoyl-coenzyme A degradation) [Ferroglobus placidus]
Source tissue: culture condition:benzoate-grown cell [Ferroglobus placidus]
Temperature optimum: 85 °C (assay at) [Ferroglobus placidus]
Cloning: expression in Escherichia coli [Ferroglobus placidus]
Names used: Ferp_1031 [Ferroglobus placidus]

Tiedt, O.; Mergelsberg, M.; Eisenreich, W.; Boll, M. Promiscuous defluorinating enoyl-CoA hydratases/hydrolases allow for complete anaerobic degradation of 2-fluorobenzoate (2017), Front. Microbiol., 8, 2579 .
Organisms: Thauera aromatica, Thauera aromatica K172
Natural substrates and products: 2-fluorocyclohexa-1,5-diene-1-carbonyl-CoA + H2O <=> 2-fluoro-6-hydroxycyclohexa-1-ene-1-carbonyl-CoA [Thauera aromatica, Thauera aromatica K172]; 6-fluorocyclohexa-1,5-diene-1-carbonyl-CoA + H2O <=> 6-fluoro-6-hydroxycyclohexa-1-ene-1-carbonyl-CoA [Thauera aromatica, Thauera aromatica K172]; 6-hydroxycyclohexa-1-ene-1-carbonyl-CoA <=> cyclohexa-1,5-diene-1-carbonyl-CoA + H2O [Thauera aromatica, Thauera aromatica K172]; cyclohexa-1,5-diene-1-carbonyl-CoA + H2O <=> 6-hydroxycyclohexa-1-ene-1-carbonyl-CoA [Thauera aromatica]
Substrates and products: cyclohexa-1,5-diene-1-carbonyl-CoA + H2O <=> 6-hydroxycyclohex-1-ene-1-carbonyl-CoA [Thauera aromatica, Thauera aromatica K172]; the 1,5-dienoyl-CoA hydratase hydrated the fluorocyclohexa-1,5-dienoyl-CoA isomers to a mixture of the stable 2-fluoro-6-hydroxycyclohexa-1-ene-1-carbonyl-CoA and the unstable alpha-fluorohydrin 6-fluoro-6-hydroxycyclohexa-1-ene-1-carbonyl-CoA. The latter spontaneously decomposed to HF and 6-oxo-cyclohexa-1-ene-1-carbonyl-CoA [Thauera aromatica, Thauera aromatica K172]
Specific activity: 107 µmol/min/mg (purified recombinant enzyme with substrate cyclohexa-1,5-diene-1-carbonyl-CoA, pH and temperature not specified in the publication) [Thauera aromatica]; 110 µmol/min/mg (purified recombinant enzyme with substrate 6-hydroxycyclohex-1-ene-1-carbonyl-CoA, pH and temperature not specified in the publication) [Thauera aromatica]
Function: metabolism (the enzyme is involved in the biodegradation of the environmentally hazardous fluoroaromatics. The 1,5-dienoyl-CoA hydratase (DCH) hydrates the fluoro-1,5-dienoyl-CoA isomers to a mixture of the stable 2-fluoro-6-hydroxy-1-enoyl-CoA and the unstable alpha-fluorohydrin 6-fluoro-6-hydroxy-1-enoyl-CoA. The latter spontaneously decomposes to HF and 6-oxo-cyclohex-1-enoyl-CoA, a common intermediate of the benzoyl-coenzyme A (BzCoA) degradation pathway. 6-Oxo-cyclohex-1-enoyl-CoA hydrolase/hydratase catalyzes the defluorination of 2-fluoro-6-hydroxycyclohex-1-enoyl-CoA to 2-oxo-6-hydroxycyclohex-1-enoyl-CoA and HF again via water addition to an fluorocyclohex-1-enoyl-CoA functionality. Formation of both 3-fluorocyclohexa-1,5-diene-1-carbonyl-CoA and 5-fluorocyclohexa-1,5-diene-1-carbonyl-CoA suggesting a low regioselectivity of benzoyl-coenzyme A (BzCoA) reductase (BCR) for fluorinated BzCoA analogues. Enzyme DCH and bifunctional 6-oxo-cyclohex-1-enoyl-CoA hydrolase (OAH) both initiate defluorination of the 2-fluorocyclohexa-1,5-diene-1-carbonyl-CoA intermediate by 1,4-hydration. Enzyme OAH is competent to hydrate both fluorinated cyclohexa-1,5-diene-carbonyl-CoA isomers and exhibits a similar reactivity as enzyme DCH, and OAH alone is capable of defluorinating both fluorinated cyclohexa-1,5-diene-carbonyl-CoA isomers formed by BCR. Detailed pathway overview) [Thauera aromatica]; physiological function (the enzyme is involved in the biodegradation of the environmentally hazardous fluoroaromatics. The 1,5-dienoyl-CoA hydratase (DCH) hydrates the fluorocyclohexa-1,5-diene-1-carbonyl-CoA isomers to a mixture of the stable 2-fluoro-6-hydroxycyclohexa-1-ene-1-carbonyl-CoA and the unstable alpha-fluorohydrin 6-fluoro-6-hydroxycyclohexa-1-ene-1-carbonyl-CoA. The latter spontaneously decomposes to HF and 6-oxo-cyclohexa-1-ene-1-carbonyl-CoA, a common intermediate of the benzoyl-coenzyme A (BzCoA) degradation pathway. 6-Oxo-cyclohexa-1-ene-1-carbonyl-CoA hydrolase/hydratase catalyzes the defluorination of 2-fluoro-6-hydroxy-1-enoyl-CoA to 2-oxo-6-hydroxy-1-enoyl-CoA and HF again via water addition to an fluoro-enoyl-CoA functionality) [Thauera aromatica]
Source tissue: 2-fluoro-benzoate- and benzoate-grown cells [Thauera aromatica]
Temperature optimum: 30 °C (in vivo assay at) [Thauera aromatica]
Cloning: gene dch, recombinant expression of C-terminally His6-tagged enzyme in Escherichia coli strain MC4100 [Thauera aromatica]
Purification: recombinant His6-tagged enzyme from Escherichia coli strain MC4100 by nickel affinity chromatography and desalting gel filtration [Thauera aromatica]
Names used: 1,5-dienoyl-CoA hydratase [Thauera aromatica]; DCH [Thauera aromatica]